Reaction: NADH + (2E)-geranial + H(+) = (1S,2S,4S)-dihydrocarveol + NAD(+)
Mass and charge balanced.

The same reaction in each source database:
- ModelSEED: NAD + (1S,2S,4S)-Dihydrocarveol = NADH + H+ + Geranial

Names: alcohol dehydrogenase [NAD(P)+]; ALCOHOL-DEHYDROGENASE-NADP+-RXN.c.metaexp.CPD-10026_GERANIAL_NAD_NADH; alcohol dehydrogenase [NAD(P)]; alcohol:NAD(P)+ oxidoreductase; aldehyde reductase (NADPH/NADH); retinal reductase; alcohol dehydrogenase [NAD(P)(+)]
EC numbers: 1.1.1.71 (alcohol dehydrogenase [NAD(P)(+)])
Source identifiers: ModelSEED rxn35761
MetaNetX MNXR181097
